Inulobiose (cpd01178) in ModelSEED biochemistry

formula C12H22O11, charge 0, mass 342.0; SMILES OC[C@H]1OC(O)(CO[C@]2(CO)O[C@H](CO)[C@@H](O)[C@@H]2O)[C@@H](O)[C@@H]1O; InChIKey WOHYVFWWTVNXTP-QPEGTHMASA-N

Synonyms: 1-O-beta-D-Fructo-furanosyl-D-fructose; 1-O-beta-D-fructofuranosyl-D-fructose; D-fructosyl-2,1-alpha-D-fructose; beta-D-fructofuranosyl-(2->1)-D-fructose

KEGG C01711, G10528; MetaCyc INULOBIOSE; ChEBI 16751

Formed in:
- H2O + DFA IV <=> Inulobiose (rxn58482)
Consumed in:
- Inulobiose => H2O + 2,1' dianhydride (rxn02615, EC 3.2.1.134)
- Inulobiose => H2O + bis-D-fructos 2',1:2,1'-dianhydride (rxn19480, EC 3.2.1.134)
- H2O + Inulobiose => 2 D-Fructose (rxn59726)
- Inulobiose => H2O + DFA III (rxn60646)